EC 1.14.14.94: leukotriene-B4 20-monooxygenase (BRENDA) (part 1 of 2)
Reaction: (6Z,8E,10E,14Z)-(5S,12R)-5,12-dihydroxyicosa-6,8,10,14-tetraenoate + [reduced NADPH-hemoprotein reductase] + O2 = (6Z,8E,10E,14Z)-(5S,12R)-5,12,20-trihydroxyicosa-6,8,10,14-tetraenoate + [oxidized NADPH-hemoprotein reductase] + H2O
Class: Oxidoreductases > Acting on paired donors, with incorporation or reduction of molecular oxygen > With reduced flavin or flavoprotein as one donor, and incorporation of one atom of oxygen into the other donor
Synonyms: CYP4 omega-hydroxylase, CYP4A11, CYP4F11, CYP4F12, CYP4F13, CYP4F14, CYP4F15, CYP4F16, CYP4F17, CYP4F18, CYP4F2, CYP4F3, CYP4F37, CYP4F39, CYP4F3A, CYP4F3B, CYP4F4, CYP4F40, CYP4F8, CYPIVF2, CYPIVF3, cytochrome CYP4F3A, cytochrome P-450 4F18, cytochrome P450 4F2, cytochrome P450 4F3, Cytochrome P450-LTB-omega, EC 1.14.13.30, leukotriene B4 20-hydroxylase, leukotriene B4 omega-1/omega-2 hydroxylase, leukotriene B4 omega-hydroxylase, Leukotriene-B4 20-monooxygenase, leukotriene-B4 omega-hydroxylase, LTB4 20-hydroxylase, LTB4 hydroxylase, LTB4 omega hydroxylase, LTB4 omega-hydroxylase, LTB4OH, More, oxygenase, leukotriene B4 20-mono-, TOH-omega-hydroxylase, vitamin E-omega-hydroxylase
KEGG pathways: Arachidonic acid metabolism
MetaCyc pathways: alpha-tocopherol degradation; arachidonate metabolites biosynthesis

Protein in Homo sapiens: studied in [Soberman 1985, Powell 1984, Shak 1985, Soberman 1987, Soberman 1988, Sumimoto 1988, Christmas 1999, Ikehata 1994, Kikuta 1998, Kikuta 1999, Kikuta 2000a, Mizukami 2004, Kikuta 2002a, le Quere 2004, Kikuta 2002b, Hirani 2008, Kikuta 2007, Du 2009, Mao 2008, Zhao 2009]; CYP4F2 (P78329) [Stec 2007]; isozyme CYP4F2 [Bardowell 2010]; CYP4F3 (Q08477) [Johnson 2015]
Natural substrates and products in Homo sapiens: (6Z,8E,10E,14Z)-(5S,12R)-5,12-dihydroxyicosa-6,8,10,14-tetraenoate + [reduced NADPH-hemoprotein reductase] + O2 -> (6Z,8E,10E,14Z)-(5S,12R)-5,12,20-trihydroxyicosa-6,8,10,14-tetraenoate + [oxidized NADPH-hemoprotein reductase] + H2O (inactivation of leukotriene B4, a mediator of inflammation) [Soberman 1985, Powell 1984, Shak 1985, Soberman 1987, Soberman 1988, Sumimoto 1988, Christmas 1999, Ikehata 1994, Kikuta 1998, Kikuta 1999, Kikuta 2000a]; leukotriene B4 + [reduced NADPH-hemoprotein reductase] + O2 -> ? (induction of in all-trans-retinoic acid-treated HL60 cells) [Mizukami 2004]; arachidonate + [reduced NADPH-hemoprotein reductase] + O2 -> 20-hydroxy-5,8,11,14-eicosatetraenoic acid + [oxidized NADPH-hemoprotein reductase] + H2O (the enzyme is the principal arachidonate omega-hydroxylase in liver, CYP4F2) [Kikuta 2002b]; leukotriene B4 + [reduced NADPH-hemoprotein reductase] + O2 -> 20-hydroxy-leukotriene B4 + [oxidized NADPH-hemoprotein reductase] + H2O (the enzyme plays a critical role in regulating the biological effect of leukotriene B4, CYP4F3) [Kikuta 2002b]; CYP4F3B and CYP4F2 may function collaboratively as 20-HETE synthetase as well as omega-hydroxylases for leukotiene b4 and other lipoxygenase-dependent eicosanoids in human liver and other tissues [Kikuta 2002b]; leukotriene B4 and arachidonate omega-hydroxylase activities are both CYP4F2-catalyzed in the liver, overview [Hirani 2008]; leukotriene B4 + [reduced NADPH-hemoprotein reductase] + O2 -> (6Z,8E,10E,14Z)-(5S,12R)-5,12,20-trihydroxyicosa-6,8,10,14-tetraenoate + [oxidized NADPH-hemoprotein reductase] + H2O (CYP4F3A is expressed in human leukocytes and catalyzes the omega-hydroxylation of LTB4) [Kikuta 2007]; leukotriene B4 + [reduced NADPH-hemoprotein reductase] + O2 -> (6Z,8E,10E,14Z)-(5S,12R)-5,12,20-trihydroxyicosa-6,8,10,14-tetraenoate + [oxidized NADPH-hemoprotein reductase] + H2O [Stec 2007]; cytochrome P450 4F2 gene encodes for the major CYP enzyme responsible for the synthesis of 20-hydroxyeicosatetraenoic acid in the human kidney [Stec 2007]; (6Z,8E,10E,14Z)-(5S,12R)-5,12-dihydroxyicosa-6,8,10,14-tetraenoate + [reduced NADPH-hemoprotein reductase] + O2 -> (6Z,8E,10E,14Z)-(5S,12R)-5,12,20-trihydroxyicosa-6,8,10,14-tetraenoate + [oxidized NADPH-hemoprotein reductase] + H2O [Johnson 2015]
Substrates and products in Homo sapiens: leukotriene B4 + [reduced NADPH-hemoprotein reductase] + O2 -> 20-hydroxy-leukotriene B4 + [oxidized NADPH-hemoprotein reductase] + H2O (leukotriene B4 is identical with (6Z,8E,10E,14Z)-(5S,12R)-5,12-dihydroxyicosa-6,8,10,14-tetraenoate) [Soberman 1985, Powell 1984, Shak 1985, Soberman 1987, Soberman 1988, Sumimoto 1988, Christmas 1999, Ikehata 1994, Kikuta 1998, Kikuta 1999, Kikuta 2000a]; 5-deoxy-leukotriene B4 + [reduced NADPH-hemoprotein reductase] + O2 -> 5-deoxy-20-hydroxy-leukotriene B4 + [oxidized NADPH-hemoprotein reductase] + H2O [Soberman 1987]; 5-epi-leukotriene B4 + [reduced NADPH-hemoprotein reductase] + O2 -> 5-epi-20-hydroxy-leukotriene B4 + [oxidized NADPH-hemoprotein reductase] + H2O [Soberman 1987]; 6-trans-12-epi-leukotriene B4 + [reduced NADPH-hemoprotein reductase] + O2 -> 6-trans-12-epi-20-hydroxy-leukotriene B4 + [oxidized NADPH-hemoprotein reductase] + H2O [Soberman 1987]; overview, stereochemical requirement for substrate specificity [Soberman 1987]; recombinant protein CYP4F3, wide substrate specificity [Kikuta 1998]; recombinant protein CYP4F2 [Kikuta 2000a]; 12-hydroxy-5,8,10,14-eicosatetraenoic acid + [reduced NADPH-hemoprotein reductase] + O2 -> ? [Kikuta 2002a]; 12-hydroxystearate + [reduced NADPH-hemoprotein reductase] + O2 -> ? [Kikuta 2002a]; 20-hydroxy-leukotriene B4 + [reduced NADPH-hemoprotein reductase] + O2 -> ? + [oxidized NADPH-hemoprotein reductase] + H2O [Kikuta 2002a]; 6-trans-leukotriene B4 + [reduced NADPH-hemoprotein reductase] + O2 -> ? [Kikuta 2002a]; leukotriene B4 + [reduced NADPH-hemoprotein reductase] + O2 -> 20-hydroxy-leukotriene B4 + [oxidized NADPH-hemoprotein reductase] + H2O [Kikuta 2002a, Kikuta 2002b, Mao 2008, Zhao 2009]; lipoxin A4 + [reduced NADPH-hemoprotein reductase] + O2 -> ? [Kikuta 2002a]; lipoxin B4 + [reduced NADPH-hemoprotein reductase] + O2 -> ? [Kikuta 2002a]; no activity with 20-hydroxy-leukotriene B4 and lipoxin B4 [Kikuta 2002a]; (Z12(13))-epoxyoctadec-(Z9)-enoic acid + [reduced NADPH-hemoprotein reductase] + O2 -> ? [le Quere 2004]; (Z12(13))-epoxyoctadec-Z9-enoic acid + [reduced NADPH-hemoprotein reductase] + O2 -> ? [le Quere 2004]; (Z9(10))-epoxyoctadec-(Z12)-enoic acid + [reduced NADPH-hemoprotein reductase] + O2 -> ? [le Quere 2004]; (Z9(10))-epoxyoctadec-Z12-enoic acid + [reduced NADPH-hemoprotein reductase] + O2 -> ? [le Quere 2004]; (Z9(10))-epoxyoctadecanoic acid + NADPH + O2 -> ? (omega-hydroxylation activity and weak (omega-1)-hydroxylation activity) [le Quere 2004]
Substrates and products in Homo sapiens: (E,Z,Z,Z)-8-hydroxy-5,9,11,14-eicosatetraenoic acid + [reduced NADPH-hemoprotein reductase] + O2 -> ? (CYP4F2) [Kikuta 2002b]; 12-hydroxy-5,8,10,14-eicosatetraenoic acid + [reduced NADPH-hemoprotein reductase] + O2 -> ? (CYP4F2) [Kikuta 2002b]; 20-hydroxy-leukotriene B4 + [reduced NADPH-hemoprotein reductase] + O2 -> ? (CYP4F3) [Kikuta 2002b]; 5-hydroxy-6,8,11,14-eicosatetraenoic acid + [reduced NADPH-hemoprotein reductase] + O2 -> ? (CYP4F3) [Kikuta 2002b]; 6-trans-leukotriene B4 + [reduced NADPH-hemoprotein reductase] + O2 -> ? (CYP4F2) [Kikuta 2002b]; 6-trans-leukotriene B4 + [reduced NADPH-hemoprotein reductase] + O2 -> ? (CYP4F3) [Kikuta 2002b]; 9,11-diazo-15-deoxy-prostaglandin H2 + [reduced NADPH-hemoprotein reductase] + O2 -> ? (CYP4F8) [Kikuta 2002b]; 9,11-epoxymethano-prostaglandin H2 + [reduced NADPH-hemoprotein reductase] + O2 -> ? (CYP4F8) [Kikuta 2002b]; arachidonate + [reduced NADPH-hemoprotein reductase] + O2 -> 20-hydroxy-5,8,11,14-eicosatetraenoic acid + [oxidized NADPH-hemoprotein reductase] + H2O [Kikuta 2002b]; arachidonate + [reduced NADPH-hemoprotein reductase] + O2 -> 20-hydroxy-5,8,11,14-eicosatetraenoic acid + [oxidized NADPH-hemoprotein reductase] + H2O (very poor substrate) [Kikuta 2002b]; arachidonic acid + [reduced NADPH-hemoprotein reductase] + O2 -> 18(R)-hydroxyarachidonate + [oxidized NADPH-hemoprotein reductase] + H2O [Kikuta 2002b]; leukotriene B4 + [reduced NADPH-hemoprotein reductase] + O2 -> 20-hydroxy-leukotriene B4 + [oxidized NADPH-hemoprotein reductase] + H2O (yielding omega-COOH-leukotriene B4 via omega-hydroxy-leukotriene B4 and omega-CHO-leukotriene B4, CYP4F3) [Kikuta 2002b]; lipoxin A4 + [reduced NADPH-hemoprotein reductase] + O2 -> ? (CYP4F3 preferentially omega-jydroxylates lipoxin B4 over lipoxin A4) [Kikuta 2002b]; lipoxin A4 + [reduced NADPH-hemoprotein reductase] + O2 -> ? (no omega-hydroxylation of LXB4, CYP4F2) [Kikuta 2002b]; lipoxin B4 + [reduced NADPH-hemoprotein reductase] + O2 -> ? (CYP4F3 preferentially omega-jydroxylates lipoxin B4 over lipoxin A4) [Kikuta 2002b]; prostaglandin H1 + [reduced NADPH-hemoprotein reductase] + O2 -> 19-hydroxy-prostaglandin H1 + [oxidized NADPH-hemoprotein reductase] + H2O (CYP4F8) [Kikuta 2002b]; prostaglandin H2 + [reduced NADPH-hemoprotein reductase] + O2 -> 19-hydroxy-prostaglandin H2 + [oxidized NADPH-hemoprotein reductase] + H2O (CYP4F8) [Kikuta 2002b]; 12-hydroxyeicosatetraenoic acid + [reduced NADPH-hemoprotein reductase] + O2 -> ? (CYP4F3A) [Kikuta 2007]
Substrates and products in Homo sapiens: 6-trans-leukotriene B4 + [reduced NADPH-hemoprotein reductase] + O2 -> ? (CYP4F3A) [Kikuta 2007]; leukotriene B4 + [reduced NADPH-hemoprotein reductase] + O2 -> (6Z,8E,10E,14Z)-(5S,12R)-5,12,20-trihydroxyicosa-6,8,10,14-tetraenoate + [oxidized NADPH-hemoprotein reductase] + H2O (CYP4F3A catalyzes the omega-hydroxylation of LTB4) [Kikuta 2007]; lipoxin A4 + [reduced NADPH-hemoprotein reductase] + O2 -> ? (CYP4F3A) [Kikuta 2007]; CYP4F3A also catalyzes the omega-hydroxylation of epoxyeicosatrieonic acids [Kikuta 2007]; arachidonic acid + [reduced NADPH-hemoprotein reductase] + O2 -> ? [Stec 2007]; leukotriene B4 + [reduced NADPH-hemoprotein reductase] + O2 -> 20-hydroxy-leukotriene B4 + [oxidized NADPH-hemoprotein reductase] + H2O (all recombinant proteins generate product I from leukotriene B4, which in all cases is indistinguishable from the 20-hydroxy-leukotriene B4 reference compound assayed under similar conditions. CYP4F3A is the most efficient leukotriene B4 20-hydroxylase. CYP4F3A and 4F3B generate a secondary product, which is 20-COOH leukotriene B4 derived from 20-hydroxy-leukotriene B4. CYP4F12 is least efficient, generating several additional products. Product I derived from CYP4F3A and that from epidermal keratinocytes are identical to the 20-hydroxy-leukotriene B4 reference compound) [Du 2009]; alpha-tocopherol + [reduced NADPH-hemoprotein reductase] + O2 -> alpha-13'-hydroxy-tocopherol + [oxidized NADPH-hemoprotein reductase] + H2O [Bardowell 2010]; alpha-tocotrienol + [reduced NADPH-hemoprotein reductase] + O2 -> ? [Bardowell 2010]; delta-tocopherol + [reduced NADPH-hemoprotein reductase] + O2 -> delta-13'-hydroxy-tocopherol + [oxidized NADPH-hemoprotein reductase] + H2O [Bardowell 2010]; delta-tocotrienol + [reduced NADPH-hemoprotein reductase] + O2 -> ? [Bardowell 2010]; gamma-tocopherol + [reduced NADPH-hemoprotein reductase] + O2 -> 13'-hydroxy-gamma-tocopherol + [oxidized NADPH-hemoprotein reductase] + H2O [Bardowell 2010]; gamma-tocotrienol + [reduced NADPH-hemoprotein reductase] + O2 -> ? [Bardowell 2010]
Cofactors in Homo sapiens: cytochrome P450 (enzyme contains cytochrome P-450) [Soberman 1985, Soberman 1988, Sumimoto 1988]; cytochrome P450 [Kikuta 2007, Stec 2007]
Metals and ions in Homo sapiens: Fe2+ (a cytochrome P450 enzyme) [Kikuta 2007, Stec 2007]
Activators (+) in Homo sapiens: lipopolysaccharide (upregulates expression and activity of LTB4OH in ex-smokers in a dose-dependent manner, but not in smokers. In vitro smoke exposure of ex-smokers' bronchoalveolar lavage cells abrogates the lipopolysaccharide-induced up-regulation of LTB4OH mRNA expression, thus tobacco smoke alters bronchoalveolar lavage cell LTB4OH mRNA expression in response to lipopolysaccharide exposure) [Mao 2008]; all-trans retinoic acid (significantly induces expression of CYP4F3A at both mRNA and protein levels in cultured HL-60 cells) [Zhao 2009]; Benzene (induces CYP4F3 in human blood cells both in vivo and in vitro) [Zhao 2009]; phenol (significantly induces expression of CYP4F3A at both mRNA and protein levels in cultured and differentiated HL-60 cells, in the proerythroid cell line K-562, and ex vivo in human neutrophils) [Zhao 2009]
Inhibitors (-) in Homo sapiens: Acetylenic fatty acids (suicidal inactivation) [Shak 1985]; leukotriene B5 [Soberman 1987]; overview: inhibition by alternative substrates [Soberman 1987]; CO [Sumimoto 1988]; ferricytochrome c [Sumimoto 1988]; 5-aminosalicylic acid (50% inhibition at 0.05 mM) [Ikehata 1994]; CO (recombinant protein, expressed in yeast) [Kikuta 1998]; Metyrapone (recombinant protein, expressed in yeast, 35% inhibition at 2 mM) [Kikuta 1998]; 17-octadecynoic acid [Mao 2008]
Ki in Homo sapiens: 0.001 mM for leukotriene B5 [Soberman 1987]
KM in Homo sapiens: 0.00022 mM for leukotriene B4 [Soberman 1985]; 0.001 mM for NADPH [Soberman 1985]; 0.002 mM for leukotriene B4 [Soberman 1987]; 0.0038 mM for 6-trans-12-epi-Leukotriene B4 [Soberman 1987]; 0.0056 mM for 5-Deoxy-leukotriene B4 [Soberman 1987]; 0.0066 mM for 5-epi-Leukotriene B4 [Soberman 1987]; 0.0003 mM for leukotriene B4 [Sumimoto 1988]; 0.0008 mM for NADPH [Sumimoto 1988]; 0.004 mM for leukotriene B4 (recombinant isoform CYP4F3A, expressed in COS-7 cells) [Christmas 1999]; 0.105 mM for leukotriene B4 (recombinant isoform CYP4F3B, expressed in COS-7 cells) [Christmas 1999]; 0.0006 mM for leukotriene B4 (recombinant protein CYP4F3, expressed in yeast) [Kikuta 1998]; 0.06 mM for leukotriene B4 (recombinant protein CYP4F2, expressed in yeast) [Kikuta 1998]; 0.00064 mM for leukotriene B4 [Kikuta 2002a]; 0.0065 mM for 20-hydroxy-leukotriene B4 [Kikuta 2002a]; 0.0142 mM for 12-hydroxy-5,8,10,14-eicosatetraenoic acid [Kikuta 2002a]; 0.0179 mM for lipoxin B4 [Kikuta 2002a]; 0.0409 mM for 12-hydroxystearate [Kikuta 2002a]; 0.0423 mM for 12-hydroxystearate [Kikuta 2002a]; 0.0556 mM for 6-trans-leukotriene B4 [Kikuta 2002a]; 0.0582 mM for lipoxin A4 [Kikuta 2002a]; 0.06 mM for leukotriene B4 [Kikuta 2002a]; 0.0752 mM for 12-hydroxy-5,8,10,14-eicosatetraenoic acid [Kikuta 2002a]; 0.0961 mM for 6-trans-leukotriene B4 [Kikuta 2002a]; 0.254 mM for lipoxin A4 [Kikuta 2002a]; 0.0063 mM for Z9(10)-epoxyoctadecanoic acid (37°C, CYP4F3A) [le Quere 2004]; 0.0261 mM for Z9(10)-epoxyoctadecanoic acid (37°C, CYP4F2) [le Quere 2004]; 0.0357 mM for Z9(10)-epoxyoctadecanoic acid (37°C, CYP4F3B) [le Quere 2004]; 0.0466 mM for Z9(10)-epoxyoctadec-Z12-enoic acid (37°C, CYP4F3A) [le Quere 2004]; 0.0618 mM for Z12(13)-epoxyoctadec-Z9-enoic acid (37°C, CYP4F3A) [le Quere 2004]; 0.1006 mM for Z12(13)-epoxyoctadec-Z9-enoic acid (37°C, CYP4F3B) [le Quere 2004]; 0.1081 mM for Z9(10)-epoxyoctadec-Z12-enoic acid (37°C, CYP4F3B) [le Quere 2004]; 0.135 mM for Z12(13)-epoxyoctadec-Z9-enoic acid (37°C, CYP4F2) [le Quere 2004]; 0.1631 mM for Z9(10)-epoxyoctadec-Z12-enoic acid (37°C, CYP4F2) [le Quere 2004]; 0.00064 mM for leukotriene B4 (CYP4F3) [Kikuta 2002b]; 0.00064 mM for leukotriene B4 (pH 7.5, 37°C) [Kikuta 2007]; 0.0961 mM for 6-trans-leukotriene B4 (pH 7.5, 37°C) [Kikuta 2007]
Specific activity in Homo sapiens: 0.154 µmol/min/mg (microsomal preparation) [Soberman 1988]; 30 µmol/min/mg (recombinant protein, expressed in yeast) [Kikuta 1998]
Function in Homo sapiens: physiological function (by regulating the balance of leukotriene B4 in the lung, LTB4OH may function as a suppressor of lung carcinogenesis) [Mao 2008]; physiological function (is critical in the inactivation of leukotriene B4 in polymorphonuclear leukocytes with a -fold induction between 3 and 71) [Zhao 2009]; metabolism (CYP4F catalyzes the omega-hydroxylation of the side chain of tocopherols and tocotrienols, the first step in their catabolism to polar metabolites excreted in urine. CYP4F2 is the only enzyme currently shown to metabolize vitamin E in humans) [Bardowell 2010]; physiological function (CYP4F3B plays a central role in the inactivation and elimination of leukotrienes from systemic circulation during the resolution of inflammation) [Johnson 2015]
Localisation in Homo sapiens: cytosol [Soberman 1985]; microsome [Soberman 1987, Soberman 1988, Sumimoto 1988, Christmas 1999, Kikuta 1998, Kikuta 2000a, Kikuta 2002b, Hirani 2008, Bardowell 2010]
Source tissue in Homo sapiens: leukocyte (polymorphonuclear) [Soberman 1985, Powell 1984, Shak 1985, Soberman 1987, Soberman 1988, Ikehata 1994]; neutrophil [Sumimoto 1988, Kikuta 1998, Kikuta 2007, Zhao 2009]; liver (isoform CYP4F3B) [Christmas 1999]; neutrophil (isoform CYP4F3A) [Christmas 1999]; Hep-G2 cell (constitutively expressed in hepatoma cell line Hep-G2) [Kikuta 1999]; kidney (CYP4F2) [Kikuta 1999, Kikuta 2002b]; liver (CYP4F2) [Kikuta 1999, Kikuta 2002b]; neutrophil (CYP4F2 not expressed in neutrophils) [Kikuta 1999]; HL-60 cell (induction of in all-trans-retinoic acid-treated HL60 cells) [Mizukami 2004]; heart (CYP4F11) [Kikuta 2002b]; ileum (CYP4F3B is the predominant CYP4F isoform) [Kikuta 2002b]; kidney (CYP4F11) [Kikuta 2002b]; kidney (CYP4F3B) [Kikuta 2002b, Johnson 2015]; liver (CYP4F11) [Kikuta 2002b]; liver (CYP4F3B is the predominant CYP4F isoform) [Kikuta 2002b]; liver (mRNA for CYP4F8 detected) [Kikuta 2002b]; CYP4F2 is not expressed in myeloid cells, polymorphonuclear leukocyte [Kikuta 2002b]; no expression of CYP4F8 in leukocytes [Kikuta 2002b]; polymorphonuclear leukocyte (CYP4F3 is specifically expressed in. CYP4F3 is restricted to myeloid cells) [Kikuta 2002b]; prostate gland (mRNA for CYP4F8 detected) [Kikuta 2002b]; seminal vesicle (CYP4F8) [Kikuta 2002b]; skeletal muscle (CYP4F11) [Kikuta 2002b]; skin (CYP4F2) [Kikuta 2002b]; kidney (low enzyme content) [Hirani 2008]; liver [Hirani 2008]; tissue-specific expression and function of CYP4F2, overview [Hirani 2008]; eosinophil [Kikuta 2007]; granulocyte [Kikuta 2007]; leukocyte [Kikuta 2007, Zhao 2009]; monocyte [Kikuta 2007]; CYP4F3A expression analysis, overview [Kikuta 2007]; kidney [Stec 2007]; epidermis [Du 2009]; NHEK cell (exhibits greater leukotriene B4 hydroxylase activities than fresh skin tissues of either species) [Du 2009]; skin [Du 2009]; bronchoalveolar lavage (ex-smokers express significantly higher LTB4OH mRNA levels than smokers) [Mao 2008]; HL-60 cell (promyelocytic leukemic cell line) [Zhao 2009]; K-562 cell [Zhao 2009]; liver (CYP4F3B) [Johnson 2015]; neutrophil (CYP4F3A) [Johnson 2015]
Variants in Homo sapiens: V433M (the functional polymorphism in human Cyp4F2 decreases 20-hydroxyeicosatetraenoic acid production, but does not influence the omega-hydroxylation of leukotriene B4, screening and genotyping of African and European Americans, overview) [Stec 2007]; W12G (the mutant enzyme activity is similar to the wild-type enzyme, screening and genotyping of African and European Americans, overview) [Stec 2007]; W12G/V433M (the functional polymorphism in human Cyp4F2 decreases 20-hydroxyeicosatetraenoic acid production, but does not influence the omega-hydroxylation of leukotriene B4, screening and genotyping of African and European Americans, overview) [Stec 2007]; V433M (naturally occuring common genetic variant of the human CYP4F2 gene, the mutant has lower enzyme specific activity toward tocopherols, 42-66% of wild-type activity, but is without a significant effect on the metabolism of tocotrienols) [Bardowell 2010]; W12G (naturally occuring common genetic variant of the human CYP4F2 gene, the mutant exhibits a greater enzyme specific activity compared to the wild-type enzyme for both tocopherols and tocotrienols, 230-275% of wild-type activity towards alpha, gamma, and delta-tocopherol and 350% of wild-type activity towards alpha, gamma, and delta-tocotrienol) [Bardowell 2010]
Subunits in Homo sapiens: x * 53000, recombinant wild-type an dmutant enzymes, SDS-PAGE [Bardowell 2010]
Molecular weight in Homo sapiens: 61000 Da (recombinant isoforms CYP4F3A and CYP4F3B expressed in COS-7 cells, western blot analysis) [Christmas 1999]; 55000 Da (recombinant CYP4F3, expressed in yeast, SDS-PAGE) [Kikuta 1998]; 56300 Da (recombinant CYP4F2, expressed in yeast, SDS-PAGE) [Kikuta 2000a]; the isolated cDNA encodes a protein of 520 amino acids with 59805 Da, CYP4F3 [Kikuta 2002b]; 53000 Da (x * 53000, recombinant wild-type an dmutant enzymes, SDS-PAGE) [Bardowell 2010]
pH optimum in Homo sapiens: 7.5 [Soberman 1985]; 7.5-8 [Soberman 1988]; 7.5 (recombinant protein, expressed in yeast) [Kikuta 1998]; 7.4 (assay at) [Hirani 2008, Bardowell 2010]; 7.5 (assay at) [Kikuta 2007]
pH range in Homo sapiens: 6.8-9.5 (pH 6.8: about 50% of activity maximum, pH 9.5: about 70% of activity maximum) [Soberman 1985]
Temperature optimum in Homo sapiens: 37 °C (assay at) [Soberman 1985, Soberman 1988, Hirani 2008, Kikuta 2007, Bardowell 2010]
Storage in Homo sapiens: -70°C, 20% glycerol,1 mM dithithreitol, 3 days and 10 days, 50% resp. 100% [Kikuta 2000a]; -70°C, rapid loss of activity [Kikuta 2002a]; -70°C, stable for 4 years [Kikuta 2002a]; -70°C, 50% losss of activity after 3 days [Kikuta 2002b]; -70°C, no loss of activity with highly purified preparations even after 4 years [Kikuta 2002b]
Cloning in Homo sapiens: chromosomal localization 19p [Christmas 1999]; CYP4F3 gene contains 14 exons and 13 introns [Christmas 1999]; expression in transfected COS-7 cells [Christmas 1999]; tissue-specific expression is regulated by alternative promoter usage and mutually exclusive exon splicing, exon 3 and 4 [Christmas 1999]; two isoforms of CYP4F3, CYP4F3A expressed in neutrophils and CYP4F3B expressed in fetal and adult liver [Christmas 1999]; expression in yeast cells [Kikuta 1998, Kikuta 2000a]; CYP4F2 [Kikuta 1999, Kikuta 2000a]; expression in Escherichia coli [Kikuta 2002a]; expression in yeast [Kikuta 2002b]; expression in yeast cells, CYP4F3 [Kikuta 2002b]; expression in Spodoptera frugiperda Sf9 cells using the baculovirus infection system [Hirani 2008]; wild-type and mutant DNA and amino acid sequence determinations, functional nonsynonymous polymorphisms, overview, expression of wild-type and mutant genes in Spodoptera frugiperda Sf9 cells using the baculovirus transfection method [Stec 2007]; expression of wild-type and CYP4F2 mutant enzymes in Spodoptera frugiperda SF9 insect cell microsomes via the baculovrius transfection system [Bardowell 2010]
Purification in Homo sapiens: recombinant protein CYP4F3, expressed in yeast [Kikuta 1998]; recombinant protein CYP4F2, expressed in yeast [Kikuta 2000a]; recombinant enzyme [Kikuta 2002a]; CYP4F3 [Kikuta 2002b]; recombinant enzyme from insect Sf9 suspension cultures, to near homogeneity, native enzyme partially from liver and kidney by microsome preparation [Hirani 2008]
Application in Homo sapiens: induction of CYP4F3 may play a role in the development of benzene hematotoxicity and serve as a biomarker of benzene exposure [Zhao 2009]
Names used in Homo sapiens: CYP4F3 [Christmas 1999, Kikuta 1998, Kikuta 1999, Kikuta 2002a, Kikuta 2002b, Kikuta 2007, Zhao 2009]; cytochrome P450 4F3 [Christmas 1999, Kikuta 1998]; CYP4F2 [Kikuta 1999, Kikuta 2000a, Kikuta 2002a, le Quere 2004, Kikuta 2002b, Hirani 2008, Stec 2007, Du 2009, Bardowell 2010]; cytochrome CYP4F3A [Mizukami 2004]; leukotriene B4 omega-hydroxylase [Kikuta 2002a, Zhao 2009]; LTB4 omega-hydroxylase [Kikuta 2002a, Kikuta 2007, Mao 2008]; CYP4A11 [le Quere 2004]; CYP4F3A [le Quere 2004, Kikuta 2007, Du 2009]; CYP4F3B [le Quere 2004, Kikuta 2002b, Du 2009]; CYP4F11 [Kikuta 2002b]; CYP4F8 [Kikuta 2002b]; LTB4 omega hydroxylase [Kikuta 2002b]; the enzyme belongs to the CYP4F gene subfamily [Hirani 2008]; CYP4F12 [Du 2009]; LTB4 hydroxylase [Du 2009]; LTB4OH [Mao 2008]; cytochrome P450 4F2 [Bardowell 2010]; TOH-omega-hydroxylase [Bardowell 2010]; vitamin E-omega-hydroxylase [Bardowell 2010]; CYP4 omega-hydroxylase [Johnson 2015]; CYP4F3 (CYP4F3 undergoes tissue-specific alternative splicing to CYP4F3A and CYP4F3B) [Johnson 2015]

Protein in Mus musculus: Cyp4f14 (Q9EP75) [Kikuta 2000b]; gene Cyp4f18 [Christmas 2006]; CD-1 strain [Du 2009]
Natural substrates and products in Mus musculus: (6Z,8E,10E,14Z)-(5S,12R)-5,12-dihydroxyicosa-6,8,10,14-tetraenoate + [reduced NADPH-hemoprotein reductase] + O2 -> (6Z,8E,10E,14Z)-(5S,12R)-5,12,20-trihydroxyicosa-6,8,10,14-tetraenoate + [oxidized NADPH-hemoprotein reductase] + H2O (LTB4 inactivation, in vivo inhibition of CYP4F18 results in a marked increase in calcium flux and a 220% increases in the chemotactic response of mouse polymorphonuclear leukocytes to LTB4) [Christmas 2006]; CYP4F18 is a critical protein in the regulation of LTB4 metabolism, the enzyme is active in down-regulation of responses to leukotriene B4, i.e. LTB4, leukotriene B4 is a potent chemoattractant for polymorphonuclear leukocytes and other cells, overview [Christmas 2006]
Substrates and products in Mus musculus: leukotriene B4 + [reduced NADPH-hemoprotein reductase] + O2 -> 20-hydroxy-leukotriene B4 + [oxidized NADPH-hemoprotein reductase] + H2O (leukotriene B4 is identical with (6Z,8E,10E,14Z)-(5S,12R)-5,12-dihydroxyicosa-6,8,10,14-tetraenoate) [Kikuta 2000b]; recombinant protein CYP4F14 [Kikuta 2000b]; prostaglandin A1 + [reduced NADPH-hemoprotein reductase] + O2 -> 20-hydroxy-prostaglandin A1 + [oxidized NADPH-hemoprotein reductase] + H2O (recombinant CYP4F14) [Kikuta 2000b]; (6Z,8E,10E,14Z)-(5S,12R)-5,12-dihydroxyicosa-6,8,10,14-tetraenoate + [reduced NADPH-hemoprotein reductase] + O2 -> (6Z,8E,10E,14Z)-(5S,12R)-5,12,20-trihydroxyicosa-6,8,10,14-tetraenoate + [oxidized NADPH-hemoprotein reductase] + H2O [Christmas 2006]
Activators (+) in Mus musculus: CYP4F18 expression is induced in bone marrow-derived dendritic cells by bacterial lipopolysaccharide, a ligand for TLR4, and by poly(I-C), a ligand for TLR3 [Christmas 2006]; all-trans-retinoic acid (after 6 days of retinoid exposure, cutaneous transcripts arising from Cyp4f39 are up-regulated. No changes in transcript abundance for the Cyp4f16, 4f17, and 4f18 genes) [Du 2009]
Inhibitors (-) in Mus musculus: in vivo inhibition of CYP4F18 results in a marked increase in calcium flux and a 220% increase in the chemotactic response of mouse PMN to LTB4 [Christmas 2006]; all-trans-retinoic acid (after 6 days of retinoid exposure, cutaneous transcripts arising from Cyp4f13, 4f14, and 4f37 are down-regulated. No changes in transcript abundance for the Cyp4f16, 4f17, and 4f18 genes) [Du 2009]
Expression in Mus musculus: down-regulated (after 6 days of retinoid exposure, cutaneous transcripts arising from Cyp4f13, 4f14, and 4f37 are down-regulated) [Du 2009]; up-regulated (after 6 days of retinoid exposure, cutaneous transcripts arising from Cyp4f39 are up-regulated) [Du 2009]
Localisation in Mus musculus: microsome [Kikuta 2000b]; microsome (from full-thickness skin) [Du 2009]
Source tissue in Mus musculus: liver (CYP4F14) [Kikuta 2000b]; bone marrow [Christmas 2006]; dendritic cell (bone marrow-derived, in vitro differentiation) [Christmas 2006]; leukocyte (polymorphonuclear) [Christmas 2006]; tissue-specific expression, expression analysis of CYP4F18 in different cell types, tissue distribution, overview [Christmas 2006]; skin (transcript abundance is highest for Cyp4f13 and 4f16 genes, lowest for Cyp4f14, 4f17, and 4f37, and intermediate for Cyp4f18 and 4f39. Transcripts arising from Cyp4f15 are highly variable, ranging from intermediate to undetectable levels in individual mice. Transcripts arising from Cyp4f40 are present, but levels are too low to measure reliably in most mice) [Du 2009]
Molecular weight in Mus musculus: 59800 Da (CYP4F14, predicted from gene sequence) [Kikuta 2000b]
Cloning in Mus musculus: CYP4F14, expression in yeast cells [Kikuta 2000b]; gene Cyp4f18, expression analysis of CYP4F18 in different cell types, recombinant expression of the enzyme in Spodoptera frugiperda Sf9 cell microsomes via baculovirus transfection system [Christmas 2006]
Names used in Mus musculus: CYP4F14 [Kikuta 2000b, Du 2009]; CYP4F18 [Christmas 2006, Du 2009]; cytochrome P-450 4F18 [Christmas 2006]; leukotriene B4 omega-1/omega-2 hydroxylase [Christmas 2006]; CYP4F13 [Du 2009]; CYP4F15 [Du 2009]; CYP4F16 [Du 2009]; CYP4F17 [Du 2009]; CYP4F37 [Du 2009]; CYP4F39 [Du 2009]; CYP4F40 [Du 2009]; LTB4 hydroxylase [Du 2009]

References:
[Soberman 1985] Soberman, R.J.; Harper, T.W.; Murphy, R.C.; Austen, K.F.; Proc. Natl. Acad. Sci. USA 82, 2292-2295 (1985) Identification and functional characterization of leukotriene B4 20-hydroxylase of human polymorphonuclear leukocytes
[Powell 1984] Powell, W.S.; J. Biol. Chem. 259, 3082-3089 (1984) Properties of leukotriene B4 20-hydroxylase from polymorphonuclear leukocytes
[Shak 1985] Shak, S.; Reich, N.O.; Goldstein, I.M.; Ortiz de Montellano, P.R.; J. Biol. Chem. 260, 13023-13028 (1985) Leukotriene B4 omega-hydroxylase in human polymorphonuclear leukocytes. Suicidal inactivation by acetylenic fatty acids
[Soberman 1987] Soberman, R.J.; Okita, R.T.; Fitzsimmons, B.; Rokach, J.; Spur, B.; Austen, K.F. Stereochemical requirements for substrate specificity of LTB4 20-hydroxylase (1987), J. Biol. Chem., 262, 12421-12427.
[Soberman 1988] Soberman, R.J.; Okita, R.T. Leukotriene B4 20-hydroxylase of human polymorphonuclear leukocytes (1988), Methods Enzymol., 163, 349-353.
[Sumimoto 1988] Sumimoto, H.; Takeshige, K.; Minakami, S. Characterization of human neutrophil leukotriene B4 omega-hydroxylase as a system involving a unique cytochrome P-450 and NADPH-cytochrome P-450 reductase (1988), Eur. J. Biochem., 172, 315-324.
[Christmas 1999] Christmas, P.; Ursino, S.R.; Fox, J.W.; Soberman, R.J. Expression of the CYP4F3 gene. Tissue-specific splicing and alternative promoters generate high and low Km forms of leukotriene B4.omega-hydroxylase (1999), J. Biol. Chem., 274, 21191-21199.
[Ikehata 1994] Ikehata, A.; Hiwatashi, N.; Kinouchi, Y.; Ito, K.; Yamazaki, H.; Toyota, T. 5-Aminosalicylic acid inhibits leukotriene B4 omega-hydroxylase activity in human polymorphonuclear leukocytes (1994), Prostaglandins Leukot. Essent. Fatty Acids, 50, 317-320.
[Kikuta 1998] Kikuta, Y.; Kusunose, E.; Sumimoto, H.; Mizukami, Y.; Takeshige, K.; Sakaki, T.; Yabusaki, Y.; Kusunose, M. Purification and characterization of recombinant human neutrophil leukotriene B4 omega-hydroxylase (cytochrome P450 4F3) (1998), Arch. Biochem. Biophys., 355, 201-205.
[Kikuta 1999] Kikuta, Y.; Miyauchi, Y.; Kusunose, E.; Kusunose, M. Expression and molecular cloning of human liver leukotriene B4 omega-hydroxylase (CYP4F2) gene (1999), DNA Cell Biol., 18, 723-730.
[Kikuta 2000a] Kikuta, Y.; Kusunose, E.; Kusunose, M. Characterization of human liver leukotriene B4 omega-hydroxylase P450 (CYP4F2) (2000), J. Biochem., 127, 1047-1052.
[Kikuta 2000b] Kikuta, Y.; Kasyu, H.; Kusunose, E.; Kusunose, M. Expression and catalytic activity of mouse leukotriene B4 omega-hydroxylase, CYP4F14 (2000), Arch. Biochem. Biophys., 383, 225-232.
[Mizukami 2004] Mizukami, Y.; Sumimoto, H.; Takeshige, K.; Biochem. Biophys. Res. Commun. 314, 104-109 (2004) Induction of cytochrome CYP4F3A in all-trans-retinoic acid-treated HL60 cells
[Kikuta 2002a] Kikuta, Y.; Kusunose, E.; Kusunose, M. Catalytic properties of two human leukotriene B4 omega-hydroxylase P450s (2002), Int. Congr. Ser., 1233, 139-142.
[le Quere 2004] le Quere, V.; Plee-Gautier, E.; Potin, P.; Madec, S.; Salaun, J.P. Human CYP4F3s are the main catalysts in the oxidation of fatty acid epoxides (2004), J. Lipid Res., 45, 1446-1458.
[Kikuta 2002b] Kikuta, Y.; Kusunose, E.; Kusunose, M. Prostaglandin and leukotriene omega-hydroxylases (2002), Prostaglandins, 68-69, 345-362.
[Christmas 2006] Christmas, P.; Tolentino, K.; Primo, V.; Berry, K.Z.; Murphy, R.C.; Chen, M.; Lee, D.M.; Soberman, R.J. Cytochrome P-450 4F18 is the leukotriene B4 omega-1/omega-2 hydroxylase in mouse polymorphonuclear leukocytes: identification as the functional orthologue of human polymorphonuclear leukocyte CYP4F3A in the down-regulation of responses to LTB4 (2006), J. Biol. Chem., 281, 7189-7196.
[Hirani 2008] Hirani, V.; Yarovoy, A.; Kozeska, A.; Magnusson, R.P.; Lasker, J.M. Expression of CYP4F2 in human liver and kidney: Assessment using targeted peptide antibodies (2008), Arch. Biochem. Biophys., 478, 59-68.
[Kikuta 2007] Kikuta, Y.; Mizomoto, J.; Strobel, H.W.; Ohkawa, H.; Biochim. Biophys. Acta 1771, 1439-1445 (2007) Expression and physiological function of CYP4F subfamily in human eosinophils
[Stec 2007] Stec, D.E.; Roman, R.J.; Flasch, A.; Rieder, M.J. Functional polymorphism in human CYP4F2 decreases 20-HETE production (2007), Physiol. Genomics, 30, 74-81.
[Du 2009] Du, L.; Yin, H.; Morrow, J.D.; Strobel, H.W.; Keeney, D.S. 20-Hydroxylation is the CYP-dependent and retinoid-inducible leukotriene B4 inactivation pathway in human and mouse skin cells (2009), Arch. Biochem. Biophys., 484, 80-86.
[Mao 2008] Mao, J.T.; Tashkin, D.P.; Tsu, I.H.; Serio, K.J. Differential modulation of leukotriene B4 synthesis and degradation in human bronchoalveolar lavage cells by lipopolysaccharide and tobacco smoke (2008), Cancer Prev. Res. (Phila), 1, 266-274.
[Zhao 2009] Zhao, Z.; He, X.; Bi, Y.; Xia, Y.; Tao, N.; Li, L.; Ma, Q. Induction of CYP4F3 by benzene metabolites in human white blood cells in vivo in human promyelocytic leukemic cell lines and ex vivo in human blood neutrophils (2009), Drug Metab. Dispos., 37, 282-291.
[Bardowell 2010] Bardowell, S.A.; Stec, D.E.; Parker, R.S. Common variants of cytochrome P450 4F2 exhibit altered vitamin E-omega-hydroxylase specific activity (2010), J. Nutr., 140, 1901-1906.
[Johnson 2015] Johnson, A.L.; Edson, K.Z.; Totah, R.A.; Rettie, A.E. Cytochrome P450 omega-hydroxylases in inflammation and cancer (2015), Adv. Pharmacol., 74, 223-262 .